spermidine acetyltransferase (PA4114); also called bltD

Organism: Pseudomonas aeruginosa PAO1
Location: Unknown
General function: polyamine acetylation
Specific function: spermidine acetyltransferase; catalytic activity, N-acetyltransferase activity; Acts on propane-1,3-diamine, pentane-1,5-diamine, putrescine, spermidine (forming N1- and N8-acetylspermidine), spermine, N1-acetylspermidine and N8-acetylspermidine.

Gene Ontology:
Function: catalytic activity; N-acetyltransferase activity
Process: polyamine acetylation